# GNC regulon

Organism: Arabidopsis thaliana
Source: ATRM (Arabidopsis Transcriptional Regulatory Map)

Activated targets (4):
- PUP18 (AT1G57990), purine permease 18: PMID 18417639
- SAG13 (AT2G29350), senescence-associated gene 13: PMID 18417639
- MERI5B (AT4G30270), xyloglucan endotransglucosylase/hydrolase 24: PMID 18417639
- AT4G35770, Rhodanese/Cell cycle control phosphatase superfamily protein: PMID 18417639

Repressed targets (2):
- MEE14 (AT2G15890), maternal effect embryo arrest 14: PMID 18417639
- HXK1 (AT4G29130), hexokinase 1: PMID 18417639

Targets with both effects (1):
- AtSTP13 (AT5G26340), Major facilitator superfamily protein: flower: R, leaf: A, PMID 18417639

Regulator gene: AT5G56860, GATA type zinc finger transcription factor family protein
